Pathway figure: Enigmatic Role of TP53 in Germ Cell Tumours: Are We Missing Something?
Paper: The Enigmatic Role of TP53 in Germ Cell Tumours: Are We Missing Something?. Margaret Ottaviano, et al. Int J Mol Sci. 2021 Jul;22(13):7160. PMC8267694, F1
Candidate Homo sapiens genes, from OCR of the figure and alias matching: MDM2, BCL2, BAX, BID, BAD, FAS

Caption: Apoptotic signalling in cisplatin-sensitive Germ Cell Tumours. Apoptosis is regulated at several levels with a key role for TP53, which transcriptionally regulates proteins involved in both the extrinsic and intrinsic apoptosis pathway, including FAS death receptor, BAX, PUMA, and NOXA. Activated TP53 enhances expression of the FAS death receptor. Binding of FAS ligand to FAS death receptor leads to cleavage of procaspase-8 and subsequently activates a caspase cascade leading to apoptosis. The intrinsic apoptosis pathway is regulated by pro- and anti-apoptotic proteins. Pro-apoptotic proteins directly facilitate BAX and BAK oligomerization in the mitochondrial outer membrane, or they indirectly inhibit anti-apoptotic proteins. Crosstalk between the extrinsic and intrinsic apoptosis pathways exists in form of caspase-8-mediated cleavage of BID.
